# NLRP9
Organism: Homo sapiens
Protein name: NACHT, LRR and PYD domains-containing protein 9

Ligands in cell-cell communication lists:
1. Polyethylene glycol: listed by MetaLinksDB; metabolite binding; score 563